AKNAD1
Organism: Homo sapiens
Identifier: Q5T1N1
Protein name: Protein AKNAD1

Regulation collected from pathway and interaction resources:
- AR (Androgen receptor) regulates transcription of AKNAD1 [HTRIdb; PMID 20610535]

Intercellular roles and location: intracellular